A lipid-related gene of Saccharomyces cerevisiae S288c (LIPID MAPS Proteome Database).

EC Number: 3.2.1.-
Disruption Phenotype: Leads to increased resistance to zymolyase treatment. {ECO:0000269 PubMed:24040106}.
Function: Involved in the remodeling of the cell wall during the various phases of yeast culture development and under various environmental conditions and plays a role in septation. {ECO:0000269 PubMed:10870102, ECO:0000269 PubMed:24040106}.
Induction: Expression is decreased during transition to slow growing or stationary phases. {ECO:0000269 PubMed:24040106}.
Ptm: Glycosylated.
Similarity: Belongs to the SUN family. {ECO:0000305}.
Subcellular Location: Secreted, cell wall {ECO:0000269 PubMed:24040106, ECO:0000269 PubMed:9748433}.
GO function: glucosidase activity (ISS)
GO process: barrier septum assembly (IEA); cell wall organization (IEA); mitochondrion organization (TAS); polysaccharide catabolic process (IEA)
GO component: extracellular region (IEA); fungal-type cell wall (IDA); mitochondrial matrix (TAS)
Domains: SUN

Together, these records describe SUN4, putative glucosidase SUN4 (Saccharomyces cerevisiae S288c).